Relations of Homo sapiens LINC00663 in Comparative Toxicogenomics Database, through Pathway Commons
This database curates links between chemicals and genes. Its gene-to-gene pairs are inferred by rule, often only because both genes are linked to the same chemical, so the cited papers may not show a direct effect.

LINC00663 has its expression controlled by NOG [PMID 27188386].
LINC00663 is affected by N,N-diethyl-m-toluamide [PMID 28991164]; aflatoxin B1 [PMID 27153756]; aristolochic acid A [PMID 33212167]; benzo[a]pyrene [PMID 30157460]; benzo[e]pyrene [PMID 30157460]; butanal [PMID 26079696]; cisplatin [PMID 27392435]; dorsomorphin [PMID 27188386]; entinostat [PMID 26272509, 27188386]; fipronil [PMID 28991164]; methapyrilene [PMID 30157460]; methylmercury chloride [PMID 28001369]; nickel atom [PMID 24768652, 25583101]; phenylmercury acetate [PMID 26272509, 27188386]; thimerosal [PMID 27188386]; valproic acid [PMID 24383497, 24935251, 26272509, 27188386, 28001369].